EC 3.8.1.6: 4-chlorobenzoate dehalogenase

Reaction catalysed:
- 4-chlorobenzoate + H2O = 4-hydroxybenzoate + chloride + H(+)
Comments:
- Catalyzes the first step in the degradation of chlorobenzoate in Pseudomonas.
- In many microorganisms, this activity comprises three separate enzymes, EC 6.2.1.33, EC 3.8.1.7 and EC 3.1.2.23.
Class: Hydrolases (EC 3.-.-.-) > Acting on halide bonds (EC 3.8.-.-) > In C-halide compounds (EC 3.8.1.-)
Rhea reactions: 4-chlorobenzoate + H2O = 4-hydroxybenzoate + chloride + H(+) (RHEA:23440)
